Ortholog: spore coat protein M
KEGG ortholog K06335
Symbol: cotM

Genes in model organisms
Bacillus subtilis subsp. subtilis 168: cotM
